# Gpat2 (Glycerol-3-phosphate acyltransferase 2, mitochondrial, Q14DK4), Mus musculus

Lipid metabolism enzyme curated in SwissLipids (SLP:000000102). Curated reactions: 3.

1. (5Z,8Z,11Z,14Z)-eicosatetraenoyl-CoA + sn-glycerol 3-phosphate => CoA + 1-(5Z,8Z,11Z,14Z-eicosatetraenoyl)-sn-glycero-3-phosphate (RHEA:37464)
2. 1-(9Z-octadecenoyl)-sn-glycero-3-phosphate + (5Z,8Z,11Z,14Z)-eicosatetraenoyl-CoA => 1-(9Z-octadecenoyl)-2-(5Z,8Z,11Z,14Z-eicosatetraenoyl)-sn-glycero-3-phosphate + CoA (RHEA:37444)
3. 1-(9Z-octadecenoyl)-sn-glycero-3-phosphate + (9Z)-octadecenoyl-CoA => CoA + 1,2-di-(9Z-octadecenoyl)-sn-glycero-3-phosphate (RHEA:37132)